GNAI1: innate immunity interactions
Curated in InnateDB. Organism: Homo sapiens.

- RGS14 physically associates with HRAS and GNAI1 (complex assembly). bioluminescence resonance energy transfer, epithelial cell, embryonic kidney cell line, PMID 23250758